Organism: Bacillus cereus (strain ZK / E33L)

Member: Pyridoxal 5'-phosphate synthase subunit PdxS, gene pdxS (BCE33L0011), UniProt Q63HF8, EC 4.3.3.6
  aldehydo-D-ribose 5-phosphate + D-glyceraldehyde 3-phosphate + L-glutamine = pyridoxal 5'-phosphate + L-glutamate + phosphate + 3 H2O + H(+) [RHEA:31507]
  Function: Catalyzes the formation of pyridoxal 5'-phosphate from ribose 5-phosphate (RBP), glyceraldehyde 3-phosphate (G3P) and ammonia. The ammonia is provided by the PdxT subunit. Can also use ribulose 5-phosphate and dihydroxyacetone phosphate as substrates, resulting from enzyme-catalyzed isomerization of RBP and G3P, respectively.
  Evidence for the pathway: by sequence model
Member: Pyridoxal 5'-phosphate synthase subunit PdxT, gene pdxT (BCE33L0012), UniProt Q63HF7, EC 4.3.3.6, 3.5.1.2
  aldehydo-D-ribose 5-phosphate + D-glyceraldehyde 3-phosphate + L-glutamine = pyridoxal 5'-phosphate + L-glutamate + phosphate + 3 H2O + H(+) [RHEA:31507]
  L-glutamine + H2O = L-glutamate + NH4(+) [RHEA:15889]
  Evidence for the pathway: by sequence model

Pathway: pyridoxal 5'-phosphate biosynthesis (cofactor biosynthesis) in Bacillus cereus (strain ZK / E33L).
